Pathway figure: G protein-coupled estrogen receptor 1 (GPER) activation triggers different signaling pathways on neurons and astrocytes.
Paper: G protein-coupled estrogen receptor 1 (GPER) activation triggers different signaling pathways on neurons and astrocytes. Cláudio Roque, et al. Neural Regen Res. 2019 Dec;14(12):2069-2070. PMC6788241, F1

Caption: Cell type-specific signaling pathways activated by GPER on neurons and astrocytes.On neuronal cells the activation of GPER is associated to an increase of neuronal survival, via the increase of cAMP levels and the activation of MAPK and CREB pathways, and via the activation of PI3K pathway. On astrocytes the activation of GPER is associated to a reduction of cAMP levels and to cell death due to the activation of PLC pathway and consequent rise in intracellular calcium levels. GPER: G protein-coupled estrogen receptor 1; AC: adenylate cyclase; CREB: cAMP response element-binding protein; cAMP: cyclic adenosine monophosphate; GPER: G protein-coupled estrogen receptor 1; [Ca2+]: intracellular calcium; MAPK: mitogen-activated protein kinase; PI3K: phosphoinositide 3-kinase; PLC: phospholipase C; Akt: protein kinase B.
